The tetrapyrrole-biosynthesis pathway
Feedback Inhibition of Chlorophyll Synthesis in the Phytochrome  Chromophore-Deficient aurea and  yellow-green-2 Mutants of Tomato. Matthew J. Terry, et al. Plant Physiol. 1999 Jan;119(1):143-152. PMC32213, F1
